lipase-like abhydrolase domain-containing protein 3
KEGG ortholog K19406
Symbol: LIPM
EC: 3.1.1.-

[Functional classification]
- KEGG Orthology (KO) > Not Included in Pathway or Brite > Unclassified: metabolism > Enzymes with EC numbers

[Genes in model organisms]
- Homo sapiens (human): LIPM
- Mus musculus (house mouse): Lipm
- Rattus norvegicus (rat): Lipm

[References]
- Toulza E et al. Large-scale identification of human genes implicated in epidermal barrier function. Genome Biol 8:R107 (2007) doi:10.1186/gb-2007-8-6-r107
